# hsa-miR-1271-3p

Organism: Homo sapiens
Source: miRTarBase
Content: experimentally tested microRNA to target interactions; genes are those of the organism named

Weak evidence from HITS-CLIP, PMID 19536157 (5):
- CDT1 (chromatin licensing and DNA replication factor 1)
- EHHADH (enoyl-CoA hydratase and 3-hydroxyacyl CoA dehydrogenase)
- SNX20 (sorting nexin 20)
- TMEM151B (transmembrane protein 151B)
- YTHDC1 (YTH N6-methyladenosine RNA binding protein C1)

Weak evidence from HITS-CLIP, PMID 23313552 (16):
ZNF154, ZNF878, DHODH, EXOSC2, ZBTB8B, LIMD1, EEIG2, NKRF, B4GALT1, RAD51, BPNT1, STX16, GABPB1, RAB13, DCAF7, KIAA1328

Weak evidence from HITS-CLIP, PMID 23824327 (21):
CBS, DYRK1A, ELP6, FRRS1, GALNT2, HAUS5, HSPA12B, KCNJ11, MED28, PCCB, PCP4L1, RBMS2, RD3, SLC38A7, SNAPC3, STRIP2, TTC28, UBXN7, ZDHHC21, ZNF556, ZNF561

Weak evidence from HITS-CLIP, PMID 28735896 (1):
APLN

Weak evidence from PAR-CLIP, PMID 20371350 (1):
- PABPC4L (poly(A) binding protein cytoplasmic 4 like)

Weak evidence from PAR-CLIP, PMID 21572407 (3):
HNRNPDL, GDE1, YIPF6

Weak evidence from PAR-CLIP, PMID 22012620 (5):
- FOXH1 (forkhead box H1)
- MYO3A (myosin IIIA)
- PSAPL1 (prosaposin like 1)
- SMC1A (structural maintenance of chromosomes 1A)
- SOX11 (SRY-box transcription factor 11)

Weak evidence from PAR-CLIP, PMID 23446348 (25):
ABRAXAS1, ANKRD62, CDCA7, CLK4, CPM, EIF3F, FMC1, HSPE1-MOB4, ISCA2, KCNK6, KIF1C, KLHL15, LSM11, MKI67, MOB4, NINJ1, NKAP, NPR1, NT5C2, PPP1R15B, QRFPR, RNF222, TMEM59, ZDHHC18, ZNF277

Weak evidence from PAR-CLIP, PMID 23592263 (6):
- ACTR1A (actin related protein 1A)
- FZD6 (frizzled class receptor 6)
- KLF6 (KLF transcription factor 6)
- NT5C1B (5'-nucleotidase, cytosolic IB)
- NT5C1B-RDH14 (NT5C1B-RDH14 readthrough)
- YOD1 (YOD1 deubiquitinase)

Weak evidence from PAR-CLIP, PMID 24398324 (1):
- SEMA4C (semaphorin 4C)

Weak evidence from PAR-CLIP, PMID 26701625 (3):
- UNC5B (unc-5 netrin receptor B)
- RPS6KB1 (ribosomal protein S6 kinase B1)
- KLHL21 (kelch like family member 21)

Weak evidence from PAR-CLIP, PMID 27292025 (4):
ERCC1, TMX2, ZNF394, ZNF70
